Relations of Homo sapiens HS3ST3B1 in Recon X, through Pathway Commons
Pathway Commons derived these pairs by rule from the database's reactions. Any PMIDs belong to those reactions, and may not test the pair.

HS3ST3B1 catalyses a step that follows the step catalysed by HS3ST2 [PMID 9346953, 9988767, 9988768, 10608887, 12138164, 12512855 and 2 more]; HS3ST4 [PMID 9346953, 9988767, 9988768, 10608887, 12138164, 12512855 and 2 more]; HS3ST5 [PMID 9346953, 9988767, 9988768, 10608887, 12138164, 12512855 and 2 more]; SLC35B2 [PMID 8619989, 9346953, 9988767, 9988768, 10608887, 12138164 and 4 more].
HS3ST3B1 controls consumption of 3'-phosphonato-5'-adenylyl sulfate(4-) [PMID 9346953, 9988767, 9988768, 10608887, 12138164, 12512855 and 1 more].
HS3ST3B1 controls production of adenosine 3',5'-bismonophosphate(4-) [PMID 9346953, 9988767, 9988768, 10608887, 12138164, 12512855 and 1 more]; heparan sulfate proteoglycan [PMID 9346953, 9988768, 10608887, 12512855, 15303968].